MNXR206143: reaction in the MetaNetX namespace

Reaction: PMF (MNXM01) [side 1] + L-2-aminopentanoate (MNXM4024) [side 1] = PMF (MNXM01) [side 2] + L-2-aminopentanoate (MNXM4024) [side 2]
Mass and charge balanced. Transport between compartments.

The same reaction in each source database:
- VMH NORVALt2r: h [extracellular] + L-Norvaline [extracellular] => h [cytosol] + L-Norvaline [cytosol]
- VMH NORVALt2rpp: h [periplasm] + L-Norvaline [periplasm] => h [cytosol] + L-Norvaline [cytosol]
